Caption: Calcium-mediated signaling and the regulation of actin assembly and tension. A “road map” is presented for calcium signaling within the actin network. Regulatory molecules are presented with the inhibitory drugs used for identification listed beneath them. Other potential components of the regulatory pathway that have not been specifically tested, e.g. kinases, microtubule-associated proteins (MAPs), and actin-binding proteins (ABPs), are also included on the map. Arrows indicate putative targets for calmodulin, kinases, and phosphatases.
Paper: Regulation of Actin Tension in Plant Cells by Kinases and Phosphatases. Sharon Grabski, et al. Plant Physiol. 1998 Jan;116(1):279-290. PMC35168, F4
Pathway figure: Calcium-mediated signaling and the regulation of actin assembly and tension
